A compound

Properties
  Formula: C24H40O5
  Exact mass: 408.2876
  Mol weight: 408.57

Pathways
  Secondary bile acid biosynthesis (map00121)

Classification
  Lipids > ST  Sterol lipids > ST04 Bile acids and derivatives > ST0401 C24 bile acids, alcohols, and derivatives

This compound is Bitocholate.
KEGG compound C17657
Also called: Bitocholic acid

Cross-references
  PubChem: 96024000
  LIPIDMAPS: LMST04010113
